Asparagine biosynthetic process 2 (Mouse)
GO-CAM causal activity model. Organism: Mus musculus.
wasDerivedFrom: gomodel:69729a3800004491 [IRI]
Gene products: Asns, Got2, Slc25a12

Activities:
1. asparagine synthase (glutamine-hydrolyzing) activity, enabled by Asns [PMID 35857457]
   water + ATP(4-) + L-glutamine zwitterion + L-aspartate(1-) => L-glutamate(1-) + diphosphate(3-) + adenosine 5'-monophosphate(2-) + L-asparagine zwitterion
   occurs in: cytosol [PMID 37550596]
   part of: L-asparagine biosynthetic process [PMID 35857457, PMID 37550596]

2. L-aspartate:2-oxoglutarate transaminase activity, enabled by Got2 [PMID 34450065]
   2-oxoglutarate(2-) + L-glutamate(1-) => L-aspartate(1-) + oxaloacetate(2-)
   occurs in: mitochondrial matrix [PMID 4193185]
   part of: L-asparagine biosynthetic process [PMID 34450065]

3. aspartate:glutamate, proton antiporter activity, enabled by Slc25a12 [PMID 15987682]
   L-aspartate(1-) => L-aspartate(1-)